Organism: Dictyostelium discoideum
Source: Gene Ontology annotations (dictyBase)

Activated targets (1):
- erkB (Q54QB1), ERK subfamily protein kinase: target of protein kinase activator activity, mutant phenotype, during or as part of cellular response to cAMP, PMID 8670837

Targets with no stated sign (1):
- rapA (P18613), Ras GTPase: target of GTPase regulator activity, direct assay, during or as part of post-translational protein targeting to membrane, translocation, PMID 21103944

Protein: carA-1
Regulator gene: DDB_G0273397, G-protein-coupled receptor
